Selenoamino acid metabolism

Organism: Homo sapiens
Source: Reactome R-HSA-2408522; GO: obsolete selenocysteine metabolic process (GO:0016259)

Selenium (Se) is a trace element essential for the normal function of the body. Selenoamino acids are defined as those amino acids where selenium has been substituted for sulphur. Selenium and sulphur share many chemical properties and so the substitution of normal amino acids with selenoamino acids has little effect on protein structure and function. Both inorganic (selenite, SeO3(2-); and selenate, SeO4(2-)) and organic (selenocysteine, Sec; and selenomethionine, SeMet) forms of selenium can be introduced in the diet where they are transformed into the intermediate selenide (Se(2-)) and then utilized for the de novo synthesis of Sec through a phosphorylated intermediate in a tRNA-dependent fashion. The final step of Sec formation is catalyzed by O-phosphoseryl-tRNA:selenocysteinyl-tRNA synthase (SEPSECS) that converts phosphoseryl-tRNA(Sec) to selenocysteinyl-tRNA(Sec).
All nutritional selenium is metabolised into selenide directly or through methylselenol (MeSeH). Sec liberated from selenoproteins is transformed to Se(2-) by selenocysteine lyase (SCLY). SeMet liberated from general proteins and from free SeMet sources is transformed into Se(2-) either through MeSeH by cystathionine gamma-lyase (CTH) followed by demethylation (SeMet to CH3SeH to H2Se), or through Sec by SCLY after the trans-selenation pathway (SeMet to Sec to H2Se). MeSec is hydrolysed into MeSeH by CTH. Methylseleninic acid (MeSeO2H) is reduced to methylselenol. MeSeH is demethylated to Se(2-) for further utilization for selenoprotein synthesis or oxidised to selenite (SeO3(2-)) for excretion in the form of selenosugar. Additionally, MeSeH is further methylated to dimethylselenide (Me2Se) and trimethylselenonium (Me3Se+) for excretion.
Evidence (PubMed): 20812787

Parent pathway: Amino acid and derivative metabolism
Child pathways:
- Metabolism of ingested H2SeO4 and H2SeO3 into H2Se (followed by: Formation of selenosugars for excretion)
- Formation of selenosugars for excretion
- Methylation of MeSeH for excretion
- Metabolism of ingested SeMet, Sec, MeSec into H2Se
- Metabolism of ingested MeSeO2H into MeSeH
- Selenocysteine synthesis

Steps in order:

Step 1: tRNA(Met) is selenomethionylated to SeMet-tRNA(Met) by multisynthetase complex
tRNA(Met) + SeMet + ATP => AMP + SeMet-tRNA(Met) + PPi
Location: cytosol
Catalyst: multisynthetase complex, selenomethionine-tRNA ligase activity
As a first step in the incorporation of selenomethionine into proteins, tRNA(Met) is converted into selenomethionyl-tRNA(Met) (SeMet-tRNA(Met)) by methionine-tRNA ligase (MARS) component of a multisynthetase complex comprised of a bifunctional glutamyl-prolyl-tRNA synthetase, the monospecific isoleucyl, leucyl, glutaminyl, methionyl, lysyl, arginyl, and aspartyl-tRNA synthetases as well as three auxiliary proteins, p18, p48 and p43. It is involved in the selenomethionylation of tRNA(Met) into selenomethionyl-tRNA(Met) (SeMet-tRNA(Met)). This reaction is inferred from the event in mung bean (Burnell 1981) and in wheat germ (Eustice et al. 1981).
Where:
  SeMet = L-selenomethionine zwitterion
  multisynthetase complex = complex of AIMP1(1-312), LARS (LARS1), RARS (RARS1), DARS homodimer, EPRS (EPRS1), MARS (MARS1), QARS (QARS1), EEF1E1, IARS (IARS1), AIMP2, KARS homodimer
  DARS homodimer = complex of 2 DARS (DARS1)
  KARS homodimer = complex of 2 KARS (KARS1)
Evidence (PubMed): 16661782, 16661668

Genes (sub-pathways included) (122): AHCY, AIMP1, AIMP2, CBS, CTH, DARS1, EEF1E1, EEFSEC, EPRS1, FAU, GNMT, GSR, HNMT, IARS1, INMT, J01866, KARS1, LARS1, M11167, MARS1, MAT1A, NNMT, PAPSS1, PAPSS2, PSTK, QARS1, RARS1, RPL10, RPL10A, RPL10L, RPL11, RPL12, RPL13, RPL13A, RPL14, RPL15, RPL17, RPL18, RPL18A, RPL19, RPL21, RPL22, RPL22L1, RPL23, RPL23A, RPL24, RPL26, RPL26L1, RPL27, RPL27A, RPL28, RPL29, RPL3, RPL30, RPL31, RPL32, RPL34, RPL35, RPL35A, RPL36, RPL36A, RPL36AL, RPL37, RPL37A, RPL38, RPL39, RPL39L, RPL3L, RPL4, RPL41, RPL5, RPL6, RPL7, RPL7A, RPL8, RPL9, RPLP0, RPLP1, RPLP2, RPS10, RPS11, RPS12, RPS13, RPS14, RPS15, RPS15A, RPS16, RPS17, RPS18, RPS19, RPS2, RPS20, RPS21, RPS23, RPS24, RPS25, RPS26, RPS27, RPS27A, RPS27L, RPS28, RPS29, RPS3, RPS3A, RPS4X, RPS4Y1, RPS4Y2, RPS5, RPS6, RPS7, RPS8, RPS9, RPSA, SARS1, SCLY, SECISBP2, SEPHS2, SEPSECS, TXNRD1, UBA52, V00589, X03205